# accessory gene regulator B
KEGG ortholog K07813
Symbol: agrB

[Pathways]
* Two-component system (map02020)
* Quorum sensing (map02024)

[Functional classification]
* KEGG Orthology (KO) > Brite Hierarchies > Protein families: metabolism > Peptidases and inhibitors
* Peptidases and inhibitors > Cysteine peptidases > Family C75

[Cross-references]
* COG: COG4512

[References]
* Qin X et al. Effects of Enterococcus faecalis fsr genes on production of gelatinase and a serine protease and virulence. Infect Immun 68:2579-86 (2000) doi:10.1128/iai.68.5.2579-2586.2000
* Zhang L et al. Transmembrane topology of AgrB, the protein involved in the post-translational modification of AgrD in Staphylococcus aureus. J Biol Chem 277:34736-42 (2002) doi:10.1074/jbc.M205367200
